DEGS1 (Homo sapiens): relations recorded in Recon X
These relations were computed from reaction records, so a cited paper may support only one of the underlying steps.

DEGS1 catalyses a step that follows the step catalysed by FLAD1 [PMID 9188692, 16643857, 17049878]; LHPP [PMID 9188692, 14977409, 17466261]; MTMR1 [PMID 9188692, 14977409, 17466261]; MTMR2 [PMID 9188692, 14977409, 17466261]; MTMR6 [PMID 9188692, 14977409, 17466261]; PLPP1 [PMID 9188692, 14977409, 17466261]; PLPP2 [PMID 9188692, 14977409, 17466261]; PLPP3 [PMID 9188692, 14977409, 17466261]; SGPP1 [PMID 9188692, 14977409, 17466261]; SGPP2 [PMID 9188692, 14977409, 17466261]; TRNT1 [PMID 9188692, 14977409, 17466261].
DEGS1 catalyses a step that precedes the step catalysed by CERK [PMID 8449895, 9188692, 10722759, 10880336, 11937514, 11956206]; CERT1 [PMID 8449895, 9188692, 10722759, 10880336, 11937514, 12803919 and 3 more]; SGMS1 [PMID 8449895, 9188692, 10722759, 10880336, 11937514, 14685263].
DEGS1 controls consumption of FAD [PMID 9188692]; N-acylsphinganine [PMID 8449895, 9188692, 10722759, 10880336, 11937514].
DEGS1 controls production of N-acylsphingosine [PMID 8449895, 9188692, 10722759, 10880336, 11937514].